rimcazole
organism not stated, Comparative Toxicogenomics Database, MeSH C034931

Rimcazole binds to protein:
- SIGMAR1 (PMID 11684152)
- SLC6A3 (PMID 12801223)

Rimcazole analog binds to protein:
- SLC6A3 (PMID 9435903)

Interactions in context:
- rimcazole binds to and results in decreased activity of SIGMAR1 protein (PMID 12801223)
- [rimcazole analog binds to SLC6A3 protein] inhibits the reaction [(1R-(exo,exo))-3-(4-fluorophenyl)-8-methyl-8- azabicyclo(3.2.1)octane-2-carboxylic acid, methyl ester binds to SLC6A3 protein] (PMID 9435903)
